LTB4R (leukotriene B4 receptor)
Signalling relations curated in SPIKE. Organism: Homo sapiens.

- Member of: Rhodopsin-gamma (family)